One subsystem of iRC1080, a genome-scale metabolic model of Chlamydomonas reinhardtii: 53 reactions and 49 genes.

1. Chlorophyllase, EC 3.1.1.14
   Chlorophyll a + H2O → Chlorophyllide a + Phytol  (chloroplast)
   Genes: CRv4_Au5_s12_g2774_t1 or CRv4_Au5_s3_g10133_t2

2. Chlorophyllide a demetalase
   Chlorophyllide a ⇌ Magnesium + Pheophorbide a  (chloroplast)

3. Mg-protoporphyrin IX magnesium-lyase, EC 6.6.1.1
   ATP + H2O + Magnesium + Protoporphyrin → ADP + H+ + Magnesium protoporphyrin + Phosphate  (chloroplast)
   Genes: (CRv4_Au5_s5_g12185_t1 and CRv4_Au5_s7_g13946_t1 and CRv4_Au5_s6_g13522_t1) or (CRv4_Au5_s5_g12185_t1 and CRv4_Au5_s7_g13946_t1 and CRv4_Au5_s12_g3289_t1)

4. S-adenosyl-L-methionine:Mg-protoporphyrin IX methyltransferase
   S-Adenosyl-L-methionine + Magnesium protoporphyrin ⇌ S-Adenosyl-L-homocysteine + H+ + Magnesium protoporphyrin IX monomethyl ester  (chloroplast)
   Genes: CRv4_Au5_s12_g3044_t1

5. Mg-protoporphyrin IX monomethyl ester (oxidative) cyclase I
   H+ + Magnesium protoporphyrin IX monomethyl ester + NADPH + O2 → H2O + 13(1)-Hydroxy-magnesium-protoporphyrin IX 13-monomethyl ester + NADP+  (chloroplast)
   Genes: CRv4_Au5_s12_g3275_t1 or CRv4_Au5_s7_g14355_t1

6. Mg-protoporphyrin IX monomethyl ester (oxidative) cyclase II, EC 1.14.13.81
   2 H+ + 13(1)-Hydroxy-magnesium-protoporphyrin IX 13-monomethyl ester + NADPH + O2 → 2 H2O + NADP+ + 13(1)-Oxo-magnesium-protoporphyrin IX 13-monomethyl ester  (chloroplast)
   Genes: CRv4_Au5_s12_g3275_t1 or CRv4_Au5_s7_g14355_t1

7. Mg-protoporphyrin IX monomethyl ester (oxidative) cyclase III
   NADPH + O2 + 13(1)-Oxo-magnesium-protoporphyrin IX 13-monomethyl ester → Divinylprotochlorophyllide a + 2 H2O + NADP+  (chloroplast)
   Genes: CRv4_Au5_s12_g3275_t1 or CRv4_Au5_s7_g14355_t1

8. Divinylprotochlorophyllide oxidoreductase (light-dependent, 450 nm)
   Divinylprotochlorophyllide a + H+ + NADPH + Photon (417 to 472 nm, indigo/blue) → Divinyl chlorophyllide a + NADP+  (chloroplast)
   Genes: CRv4_Au5_s1_g1279_t1

9. Divinyl chlorophyllide vinyl-reductase, EC 1.3.1.75
   Divinyl chlorophyllide a + H+ + NADPH ⇌ Chlorophyllide a + NADP+  (chloroplast)
   Genes: CRv4_Au5_s1_g1823_t1

10. Chlorophyllide a oxidase
   Chlorophyllide a + O2 ⇌ Chlorophyllide b + H2O  (chloroplast)
   Genes: CRv4_Au5_s1_g1834_t1

11. Divinylprotochlorophyllide oxidoreductase (light-dependent, 648 nm)
   Divinylprotochlorophyllide a + H+ + NADPH + Photon (608 to 666 nm, orange/red) → Divinyl chlorophyllide a + NADP+  (chloroplast)
   Genes: CRv4_Au5_s1_g1279_t1

12. Divinylprotochlorophyllide vinyl-reductase
   Divinylprotochlorophyllide a + H+ + NADPH ⇌ NADP+ + Protochlorophyllide a  (chloroplast)
   Genes: CRv4_Au5_s1_g1823_t1

13. Protochlorophyllide oxidoreductase (light-dependent, 450 nm)
   H+ + NADPH + Protochlorophyllide a + Photon (417 to 472 nm, indigo/blue) → Chlorophyllide a + NADP+  (chloroplast)
   Genes: CRv4_Au5_s1_g1279_t1

14. Protochlorophyllide oxidoreductase (light-dependent, 648 nm)
   H+ + NADPH + Protochlorophyllide a + Photon (608 to 666 nm, orange/red) → Chlorophyllide a + NADP+  (chloroplast)
   Genes: CRv4_Au5_s1_g1279_t1

15. Protochlorophyllide reductase (light-independent)
   ATP + H2O + H+ + Protochlorophyllide a → ADP + Chlorophyllide a + Phosphate  (chloroplast)
   Genes: CRv4_Au5_s3_g11023_t1

16. Pheophorbide demethoxycarbonylase
   3 H+ + Pheophorbide a ⇌ Methyl formate + Pyropheophorbide a  (chloroplast)

17. Chlorophyll a synthase (geranylgeranyl), EC 2.5.1.62
   Chlorophyllide a + Geranylgeranyl diphosphate C20H33O7P2 → Geranylgeranyl-Chlorophyllide a + H+ + Diphosphate  (thylakoid)
   Genes: CRv4_Au5_s6_g13292_t1

18. Geranylgeranyl-chlorophyllide a reductase, EC 1.3.1.83
   Geranylgeranyl-Chlorophyllide a + 3 H+ + 3 NADPH → Chlorophyll a + 3 NADP+  (thylakoid)
   Genes: CRv4_Au5_s1_g1986_t1

19. Chlorophyll a demetalase
   Chlorophyll a + H+ ⇌ Magnesium + Pheophytin a  (thylakoid)
   Genes: CRv4_Au5_s11_g2578_t1

20. Chlorophyll a epimerase
   Chlorophyll a ⇌ Chlorophyll a'  (thylakoid)
   Genes: CRv4_Au5_s10_g58_t1 and CRv4_Au5_s12_g2807_t1 and CRv4_Au5_s12_g4281_t1 and CRv4_Au5_s17_g7529_t1 and CRv4_Au5_s2_g8453_t1 and CRv4_Au5_s3_g10453_t1 and CRv4_Au5_s9_g15717_t1 and CRv4_Au5_s56_g12344_t1

21. Chlorophyll a synthase (phytyl), EC 2.5.1.62
   Chlorophyllide a + Phytyl diphosphate → Chlorophyll a + H+ + Diphosphate  (thylakoid)
   Genes: CRv4_Au5_s6_g13292_t1

22. Chlorophyll b synthase (geranylgeranyl)
   Chlorophyllide b + Geranylgeranyl diphosphate C20H33O7P2 → Geranylgeranyl-Chlorophyllide b + H+ + Diphosphate  (thylakoid)
   Genes: CRv4_Au5_s6_g13292_t1

23. Geranylgeranyl-chlorophyllide b reductase
   Geranylgeranyl-Chlorophyllide b + 3 H+ + 3 NADPH → Chlorophyll b + 3 NADP+  (thylakoid)
   Genes: CRv4_Au5_s1_g1986_t1

24. Chlorophyll b synthase (phytyl), EC 2.5.1.62
   Chlorophyllide b + Phytyl diphosphate → Chlorophyll b + H+ + Diphosphate  (thylakoid)
   Genes: CRv4_Au5_s6_g13292_t1

25. Heme c ligase (mitochondria), EC 4.4.1.17
   Apocytochrome c + Protoheme C34H30FeN4O4 ⇌ Cytochrome c  (mitochondria)
   Genes: CRv4_Au5_s12_g3580_t1 or CRv4_Au5_s16_g6853_t1

26. Heme o synthase (mitochondria), EC 2.5.1.-
   Farnesyl diphosphate + H2O + Protoheme C34H30FeN4O4 → H+ + Heme O C49H56FeN4O5 + Diphosphate  (mitochondria)
   Genes: CRv4_Au5_s12_g3398_t1

27. Heme a synthase (mitochondria), EC 1.3
   H2O + Heme O C49H56FeN4O5 → 5 H+ + Heme A C49H55FeN4O6  (mitochondria)
   Genes: CRv4_Au5_s2_g8457_t1

28. Apoferritin Fe3-loading reaction (spontaneous)
   Apoferritin + Iron (Fe3+) → Transferrin[Fe(III)]2  (chloroplast)
   Genes: CRv4_Au5_s13_g4555_t1 and CRv4_Au5_s9_g15232_t1

29. Transferrin[Fe(II)]2:NAD+ oxidoreductase, EC 1.16.1.2
   H+ + NADH + Transferrin[Fe(III)]2 ⇌ NAD+ + Transferrin[Fe(II)]2  (chloroplast)
   Genes: CRv4_Au5_s4_g11825_t1

30. Release of Fe(II) from transferrin
   Transferrin[Fe(II)]2 → Apotransferrin + Fe2+  (chloroplast)
   Genes: CRv4_Au5_s13_g4555_t1 and CRv4_Au5_s9_g15232_t1

31. Ferrochelatase, EC 4.99.1.1
   Fe2+ + Protoporphyrin → Protoheme C34H30FeN4O4  (chloroplast)
   Genes: CRv4_Au5_s7_g14232_t1

32. Heme c ligase (chloroplast), EC 4.4.1.17
   Apocytochrome c + Protoheme C34H30FeN4O4 ⇌ Cytochrome c  (chloroplast)
   Genes: CRv4_Au5_s12_g3580_t1 or CRv4_Au5_s16_g6853_t1

33. Heme oxygenase, EC 1.14.99.3
   3 H+ + 3 NADPH + 3 O2 + Protoheme C34H30FeN4O4 → Biliverdin cytosol + Carbon monoxide + Fe2+ + 3 H2O + 3 NADP+  (chloroplast)
   Genes: CRv4_Au5_s22_g9817_t1

34. Biliverdin reductase (nad(p)h), EC 1.3.1.24
   Biliverdin cytosol + H+ + NADPH → Bilirubin cytosol + NADP+  (chloroplast)
   Genes: CRv4_Au5_s6_g13409_t1

35. Ferroxidase, EC 1.16.3.1
   4 Fe2+ + 4 H+ + O2 → 4 Iron (Fe3+) + 2 H2O  (chloroplast)
   Genes: CRv4_Au5_s12_g3688_t1 or CRv4_Au5_s9_g15337_t1

36. Sirohydrochlorin ferrochelatase, EC 4.99.1.4
   Fe2+ + Sirohydrochlorin → Siroheme C42H36FeN4O16  (chloroplast)
   Genes: CRv4_Au5_s4_g11555_t1

37. Coproporphyrinogen I oxidase
   Coproporphyrinogen I + NADP+ ⇌ Coproporphyrin I + 5 H+ + NADPH  (chloroplast)

38. Coproporphyrinogen III oxidase
   Coproporphyrinogen III + 6 NADP+ ⇌ Coproporphyrin III + 6 NADPH  (chloroplast)

39. Coproporphyrinogen III oxidase (O2 required), EC 1.3.3.3
   Coproporphyrinogen III + 2 H+ + 2 O2 → 2 CO2 + 2 Hydrogen peroxide + Protoporphyrinogen IX  (chloroplast)
   Genes: CRv4_Au5_s2_g8511_t1 or CRv4_Au5_s2_g8651_t1

40. Protoporphyrinogen IX oxidase, EC 1.3.3.4
   3 O2 + Protoporphyrinogen IX → 3 Hydrogen peroxide + Protoporphyrin  (chloroplast)
   Genes: CRv4_Au5_s9_g15398_t1

41. Glutamate-1-semialdehyde aminotransferase, EC 5.4.3.8
   L-Glutamate 1-semialdehyde ⇌ 5-Amino-4-oxopentanoate + H+  (chloroplast)
   Genes: CRv4_Au5_s3_g10316_t1

42. Porphobilinogen synthase, EC 4.2.1.24
   2 5-Amino-4-oxopentanoate + H+ → 2 H2O + Porphobilinogen  (chloroplast)
   Genes: CRv4_Au5_s2_g8620_t1

43. Porphobilinogen deaminase, EC 2.5.1.61, 4.3.1.8
   H2O + 4 Porphobilinogen ⇌ Hydroxymethylbilane + 4 Ammonium  (chloroplast)
   Genes: CRv4_Au5_s16_g6337_t1

44. Uroporphyrinogen I synthase
   Hydroxymethylbilane → H2O + Uroporphyrinogen I  (chloroplast)

45. Uroporphyrinogen I reductase
   NADPH + Uroporphyrinogen I ⇌ 7 H+ + NADP+ + Uroporphyrin I  (chloroplast)

46. Uroporphyrinogen decarboxylase (uroporphyrinogen I), EC 4.1.1.37
   4 H+ + Uroporphyrinogen I → 4 CO2 + Coproporphyrinogen I  (chloroplast)
   Genes: CRv4_Au5_s11_g2426_t1 or CRv4_Au5_s2_g8280_t1 or CRv4_Au5_s2_g8330_t1

47. Uroporphyrinogen III synthase, EC 4.2.1.75
   Hydroxymethylbilane → H2O + Uroporphyrinogen III  (chloroplast)
   Genes: CRv4_Au5_s9_g15658_t1

48. Uroporphyrinogen methyltransferase, EC 2.1.1.107
   2 S-Adenosyl-L-methionine + Uroporphyrinogen III → 2 S-Adenosyl-L-homocysteine + Dihydrosirohydrochlorin + 2 H+  (chloroplast)
   Genes: CRv4_Au5_s2_g9456_t1

49. Precorrin 2 dehydrogenase
   Dihydrosirohydrochlorin + H+ + NADP+ ⇌ NADPH + Sirohydrochlorin  (chloroplast)

50. Uroporphyrinogen III oxidase
   NADP+ + Uroporphyrinogen III ⇌ 5 H+ + NADPH + Uroporphyrin III  (chloroplast)

51. Uroporphyrinogen decarboxylase (uroporphyrinogen III), EC 4.1.1.37
   4 H+ + Uroporphyrinogen III → 4 CO2 + Coproporphyrinogen III  (chloroplast)
   Genes: CRv4_Au5_s11_g2426_t1 or CRv4_Au5_s2_g8280_t1 or CRv4_Au5_s2_g8330_t1

52. Glutamyl-tRNA reductase, EC 1.2.1.70
   L-Glutamyl-tRNA(Glu) + H+ + NADPH → L-Glutamate 1-semialdehyde + NADP+ + TRNA (Glu)  (chloroplast)
   Genes: CRv4_Au5_s7_g14278_t1

53. Glutamyl-tRNA synthetase, EC 6.1.1.17, 6.1.1.24
   ATP + L-Glutamate + TRNA (Glu) → AMP + L-Glutamyl-tRNA(Glu) + Diphosphate  (chloroplast)

Subsystem: Porphyrin and chlorophyll metabolism